Organism: Drosophila melanogaster

Components:
- Rrp42 (UniProt Q29QQ9)
- Rrp40 (Exosome complex component RRP40, UniProt Q8IPX7)
- Rrp45 (UniProt Q8T4A9)
- Dis3 (UniProt Q9VC93)
- Rrp46 (UniProt Q9VGZ2)
- Ski6 (UniProt Q9VK19)
- Csl4 (UniProt Q9VKJ4)
- Mtr3 (UniProt Q9VW53)
- Rrp4 (UniProt Q9W1M9)

Comment: PSI-XML 2.5 interaction id 4662
EC: 3.1.26, 3.1.13
Evidence: biological system reconstruction evidence based on inference from background scientific knowledge used in manual assertion (ECO:0005547)
References: PMID 20185544, PMID 26389589

Complex: Cytoplasmic exosome
Complex Portal accession: CPX-2596

3' to 5' exo- and endoribonuclease complex that is involved in RNA maturation and degradation which include the removal of unstable and aberrant transcripts and may also regulate the levels of specific transcripts in response to environmental factors. Restricted to processing linear and circular single-stranded RNAs only. RNAs with complex secondary structures, particularly at the 3' end of the molecule, may have to be unwound or pre-processed by co-factors prior to entering the complex. Although some RNAs may be targeted directly to the catalytic subunits, the majority of substrates enter the barrel-like structure of the exosome through a pore at the centre of the cap and are threaded through the central channel in a 3' to 5' orientation. The ribonuclease activity of the catalytic subunits facilitates the degradation process. Two different exosomes exist in yeast, one found in the nucleus and nucleolus (this complex), the other form is lacking the RRP6 subunit and is found in the cytosol (CPX-603). The nuclear/nucleolar RNA exosome is involved in a) proper maturation of most RNA species such as intron-removal from pre-mRNAs and tRNA precursors and rRNA, snRNA, snoRNA, lncRNA and enhancer RNA processing, especially the removal of their 3-prime ends, b) the elimination of RNA processing by-products and non-coding, cryptic transcripts, such as upstream antisense RNA species (uaRNA), enhancer RNAs (eRNAs), heterochromatin-forming repetitive elements (ribosomal DNA repeats and centromeres) and long non-coding RNAs, c) the elimination of mRNAs with processing defects and mRNAs that fail to undergo proper splicing or 3′ end formation and d) gene expression either by mRNA processing or coordination of intron retention leading to regulation of decay of otherwise intact mRNAs. Nuclear exosome activity therefore limits or excludes export of target RNAs to the cytoplasm. Possibly also involved in the degradation of mRNAs with defects in their co-transcriptional packaging into ribonucleoprotein particles (mRNPs), retention of aberrant transcripts on the chromatin and transcription termination or DNA damage repair processes.

Properties: The RNA exosome contains a catalytically inactive but evolutionarily conserved core complex of 9 subunits (Exo-9). This barrel-shaped Exo-9 is formed by a hexameric ring of RNase PH domain-containing subunits and a peripheral cap consisting of S1 domain-containing components CSL4, RRP4 and RRP40 located on the top of the ring structure. Exo-9 has no exoribonuclease activity but facilitates the binding and presentation of RNA for ribonucleolysis and serves as a scaffold for the association with the catalytic subunits. Full ribonuclease activity is only achieved when DIS3 (RRP44) and RRP6 (missing in the cytoplasmic variant) bind to the base of Exo-9 and to its cap-side, respectively.

Gene Ontology: 3'-5'-exoribonuclease activity (GO:0000175); exosome (RNase complex) (GO:0000178); single-stranded RNA binding (GO:0003727); nucleus (GO:0005634); RNA catabolic process (GO:0006401)